Homoserine biosynthesis in an organism that the file does not name
Subsystem of OptFlux repository model iMA871, a genome-scale metabolic model of an organism that the file does not name. It holds 7 reactions and 8 genes.

1. Alanine-glyoxylate transaminase, EC 2.6.1.44
   L-Alanine_C3H7NO2 + Glyoxylate_C2H2O3 ⇌ Pyruvate_C3H4O3 + Glycine_C2H5NO2  (cytoplasm)
   Genes: g50140

2. Aspartate kinase, EC 2.7.2.4
   L-Aspartate_C4H7NO4 + ATP_C10H16N5O13P3 → ADP_C10H15N5O10P2 + 4-Phospho-L-aspartate_C4H8NO7P  (cytoplasm)
   Genes: g54942

3. Aspartic beta semi-aldehyde dehydrogenase, aspartate semialdehyde dehydrogenase, EC 1.2.1.11
   NADPH_C21H30N7O17P3 + 4-Phospho-L-aspartate_C4H8NO7P → Orthophosphate_H3O4P + L-Aspartate 4-semialdehyde_C4H7NO3 + NADP(+)_C21H28N7O17P3  (cytoplasm)
   Genes: g209010

4. Homoserine dehydrogenase I, EC 1.1.1.3
   NADH_C21H29N7O14P2 + L-Aspartate 4-semialdehyde_C4H7NO3 → L-Homoserine_C4H9NO3 + NAD(+)_C21H27N7O14P2  (cytoplasm)
   Genes: g52305

5. Aminomethyltransferase (2.1.2.10, 1.4.4.2 and 1.8.1.4 lumped)
   Glycine_C2H5NO2 + H-protein-lipoyllysine ⇌ H-protein-S-aminomethyldihydrolipoyllysine + CO2_CO2  (mitochondria)
   Genes: g210951 or g122951

6. Glycine hydroxymethyltransferase/serine hydroxymethyltransferase, EC 2.1.2.1
   H-protein-S-aminomethyldihydrolipoyllysine + Tetrahydrofolate_C19H23N7O6 ⇌ protein-dihydrolipoyllysine + NH3_H3N + 5,10-Methylenetetrahydrofolate_C20H23N7O6  (mitochondria)
   Genes: g211700 or g56462

7. Glycine dehydrogenase (decarboxylating) / glycine decarboxylase complex (P-subunit), glycine synthase (P-subunit), glycine cleavage system (P-subunit), EC 1.4.4.2
   protein-dihydrolipoyllysine + NAD(+)_C21H27N7O14P2 ⇌ NADH_C21H29N7O14P2 + H-protein-lipoyllysine  (mitochondria)
   Genes: g210951